Organism: Shewanella sp MR-7
Source: RegPrecise 3
Regulator type: Transcription factor
Regulation mode: repressor
Size: 2 genes in 1 operons
Method: comparative genomics reconstruction; positions are relative to the first gene's start codon

Regulated operons:
Operon grtP-garK
  Site: TTTTGTGCACACGCACAAAA at -200 (score 6.7)
  grtP (Shewmr7_2586): D-glycerate transporter, GntP family
  garK (Shewmr7_2587): Glycerate kinase (EC 2.7.1.31)

Regulon: SdaR regulon
Biological process: Glycerate utilization
Effector: Glycerate
Regulator family: SdaR
Regulator locus tag: Shewmr7_2584
Regulog: SdaR - Shewanellaceae
